Causal activity model. Organism: Homo sapiens.

1. protein serine/threonine kinase activity, enabled by CSNK2A1 [direct assay: PMID 18411307, PMID 18583988]
   input: MDC1 [PMID 18411307, PMID 18583988]
   part of: DNA damage response [PMID 18411307, PMID 18583988]
   provides input for step 4 (MDC1 chromatin-protein adaptor activity) [direct assay: PMID 18411307, PMID 18583988]
2. histone H2AXS139 kinase activity, enabled by ATM [sequence similarity: GO_REF:0000024]
   part of: DNA damage response [PMID 17875758]
   provides input for step 3 (MDC1 histone reader activity) [sequence similarity: GO_REF:0000024]
3. histone reader activity, enabled by MDC1 [direct assay: PMID 16377563]
   occurs in: site of double-strand break [PMID 16377563]
   part of: protein localization to site of double-strand break [PMID 16377563]
   directly positively regulates (+) step 4 (MDC1 chromatin-protein adaptor activity) [direct assay: PMID 16377563]
4. chromatin-protein adaptor activity, enabled by MDC1 [direct assay: PMID 18411307, PMID 18583988]
   input: NBN [PMID 18411307, PMID 18583988]
   occurs in: site of double-strand break [PMID 18411307, PMID 18583988]
   part of: protein localization to site of double-strand break [PMID 18411307, PMID 18583988]
   directly positively regulates (+) step 5 (NBN chromatin-protein adaptor activity) [direct assay: PMID 18411307, PMID 18583988]
5. chromatin-protein adaptor activity, enabled by NBN [direct assay: PMID 18411307, PMID 18583988]
   input: Mre11 complex [PMID 18411307, PMID 18583988]
   occurs in: site of double-strand break [PMID 18411307, PMID 18583988]
   part of: protein localization to site of double-strand break [PMID 18411307, PMID 18583988]

Gene products: ATM, CSNK2A1, MDC1, NBN

Model: Phosphorylation of MDC1 by CK2 promotes recruitment of NBN and MRN complex to DNA damage sites (Human).